Left side:
- a ganglioside Ac-O-9-GD2 [N-acetyl-β-D-galactosaminyl-(1→4)-(α-N-acetyl-9-O-acetylneuraminosyl-(2→8)-α-N-acetylneuraminosyl-(2→3))-β-D-galactosyl-(1→4)-β-D-glucosyl-(1↔1)-ceramide(2−)]: CHEBI:230467; formula C48H74N4O35R2, charge -2; SMILES [1*][C@@H](O)[C@H](CO[C@@H]1O[C@H](CO)[C@@H](O[C@@H]2O[C@H](CO)[C@H](O[C@@H]3O[C@H](CO)[C@H](O)[C@H](O)[C@H]3NC(C)=O)[C@H](O[C@]3(C(=O)[O-])C[C@H](O)[C@@H](NC(C)=O)[C@H]([C@H](O)[C@@H](CO)O[C@]4(C(=O)[O-])C[C@H](O)[C@@H](NC(C)=O)[C@H]([C@H](O)[C@H](O)COC(C)=O)O4)O3)[C@H]2O)[C@H](O)[C@H]1O)NC([2*])=O
- UDP-alpha-D-galactose [UDP-α-D-galactose(2−)]: CHEBI:66914; formula C15H22N2O17P2, charge -2; SMILES O=c1ccn([C@@H]2O[C@H](COP(=O)([O-])OP(=O)([O-])O[C@H]3O[C@H](CO)[C@H](O)[C@H](O)[C@H]3O)[C@@H](O)[C@H]2O)c(=O)[nH]1
Right side:
- a ganglioside Ac-O-9-GD1b [β-D-galactosyl-(1→3)-N-acetyl-β-D-galactosaminyl-(1→4)-[N-acetyl-9-O-acetylneuraminosyl-(2→8)-α-N-acetylneuraminosyl-(2→3)]-β-D-galactosyl-(1→4)-β-D-glucosyl-(1↔1')-ceramide(2−)]: CHEBI:231268; formula C54H84N4O40R2, charge -2; SMILES [1*][C@@H](O)[C@H](CO[C@@H]1O[C@H](CO)[C@@H](O[C@@H]2O[C@H](CO)[C@H](O[C@@H]3O[C@H](CO)[C@H](O)[C@H](O[C@@H]4O[C@H](CO)[C@H](O)[C@H](O)[C@H]4O)[C@H]3NC(C)=O)[C@H](O[C@]3(C(=O)[O-])C[C@H](O)[C@@H](NC(C)=O)[C@H]([C@H](O)[C@@H](CO)O[C@]4(C(=O)[O-])C[C@H](O)[C@@H](NC(C)=O)[C@H]([C@H](O)[C@H](O)COC(C)=O)O4)O3)[C@H]2O)[C@H](O)[C@H]1O)NC([2*])=O
- UDP [UDP(3−)]: CHEBI:58223; formula C9H11N2O12P2, charge -3; SMILES O=c1ccn([C@@H]2O[C@H](COP(=O)([O-])OP(=O)([O-])[O-])[C@@H](O)[C@H]2O)c(=O)[nH]1
- H(+) [hydron]: CHEBI:15378; formula H, charge 1; SMILES [H+]
Reaction SMILES (left to right): [1*][C@@H](O)[C@H](CO[C@@H]1O[C@H](CO)[C@@H](O[C@@H]2O[C@H](CO)[C@H](O[C@@H]3O[C@H](CO)[C@H](O)[C@H](O)[C@H]3NC(C)=O)[C@H](O[C@]3(C(=O)[O-])C[C@H](O)[C@@H](NC(C)=O)[C@]([H])([C@H](O)[C@@H](CO)O[C@]4(C(=O)[O-])C[C@H](O)[C@@H](NC(C)=O)[C@]([H])([C@H](O)[C@H](O)COC(C)=O)O4)O3)[C@H]2O)[C@H](O)[C@H]1O)NC([2*])=O.O=C1C=CN([C@@H]2O[C@H](COP(=O)([O-])OP(=O)([O-])O[C@H]3O[C@H](CO)[C@H](O)[C@H](O)[C@H]3O)[C@@H](O)[C@H]2O)C(=O)N1>>[1*][C@@H](O)[C@H](CO[C@@H]1O[C@H](CO)[C@@H](O[C@@H]2O[C@H](CO)[C@H](O[C@@H]3O[C@H](CO)[C@H](O)[C@H](O[C@@H]4O[C@H](CO)[C@H](O)[C@H](O)[C@H]4O)[C@H]3NC(C)=O)[C@H](O[C@]3(C(=O)[O-])C[C@H](O)[C@@H](NC(C)=O)[C@]([H])([C@H](O)[C@@H](CO)O[C@]4(C(=O)[O-])C[C@H](O)[C@@H](NC(C)=O)[C@]([H])([C@H](O)[C@H](O)COC(C)=O)O4)O3)[C@H]2O)[C@H](O)[C@H]1O)NC([2*])=O.O=C1C=CN([C@@H]2O[C@H](COP(=O)([O-])OP(=O)([O-])[O-])[C@@H](O)[C@H]2O)C(=O)N1.[H+]
Status: preliminary, chemically balanced.

These participants make up RHEA:79999: a ganglioside Ac-O-9-GD2 + UDP-alpha-D-galactose = a ganglioside Ac-O-9-GD1b + UDP + H(+)
Comment: Both compounds have been experimentally shown but not their conversion. Based on the beta-1,3 galactosyltransferase catalytic activity of enzymes such as B3GALT4 (O96024) we infer this reaction takes place
General form of 1 reaction(s):
- a ganglioside Ac-O-9-GD2(d18:1(4E)) + UDP-alpha-D-galactose = a ganglioside Ac-O-9-GD1b(d18:1(4E)) + UDP + H(+) (RHEA:80003)
